Reaction: L-aspartate (MNXM1364497) + methyl L-phenylalaninate (MNXM157899) + H(+) (MNXM1) = aspartame (MNXM42817) + H2O (WATER)
Mass and charge balanced.
Compounds:
- L-aspartate (MNXM1364497; chebi:29991), C4H6NO4, charge -1, SMILES [NH3+][C@@H](CC(=O)[O-])C(=O)[O-]
- methyl L-phenylalaninate (MNXM157899; chebi:49339), C10H13NO2, charge 0, SMILES COC(=O)[C@@H](N)CC1=CC=CC=C1
- H(+) (MNXM1; mnx:PROTON), H, charge 1, SMILES [H+]
- aspartame (MNXM42817; chebi:2877), C14H18N2O5, charge 0, SMILES COC(=O)[C@H](CC1=CC=CC=C1)NC(=O)[C@@H](N)CC(=O)O
- H2O (WATER; mnx:WATER), H2O, charge 0, SMILES [H]O[H]

The same reaction in each source database:
- MetaCyc: aspartame + H2O => L-aspartate + L-phenylalanine methyl ester

Names: glutamyl aminopeptidase
EC numbers: 3.4.11.7 (glutamyl aminopeptidase)
Source identifiers: MetaCyc RXN-21570
MetaNetX MNXR193228
